Dubermatinib (USAN/INN)
KEGG drug D11732

Properties:
- Formula: C24H30ClN7O2S
- Exact mass: 515.1870
- Mol weight: 516.06

Efficacy:
- Antineoplastic, Receptor tyrosine kinase inhibitor

Targets:
- AXL

Class:
- Antineoplastic
- DG01918  Tyrosine kinase inhibitor
- DG01917  Receptor tyrosine kinase inhibitor

Classification:
- Drug groups > Antineoplastic > DG01918  Tyrosine kinase inhibitor > DG01917  Receptor tyrosine kinase inhibitor > DG03093  Dubermatinib
- Target-based classification of drugs > Protein kinases > Receptor tyrosine kinases (RTK) > AXL family > AXL

Comment:
- Chemical structure group: DG03093

Cross-references:
- CAS: 1341200-45-0
- PubChem: 405226598
